Automatic matches of the figure's words to Homo sapiens gene names (unchecked): PHGDH, PSPH, GC

Caption: Glucose is metabolized to pyruvate which can serve as a substrate for oxidative phosphorylation. It can also be converted from there to lactate to maintain flux through glycolysis. This underlies the Warburg effect (red/red arrow). However, glucose metabolism is much more complex and serves many other purposes other than production of precursors for aerobic respiration, including the pentose phosphate pathway (PPP) and de novo serine synthesis which connects glycolysis to nucleic acid synthesis as well as one carbon metabolism (blue/blue arrow). The synthesis of serine and glycine can also branch into other pathways such as production of cystathionine, which will make cysteine, and glycine is a substrate for heme, glutathione, and purines. Glycine can also be degraded using the glycine cleavage system (GCS) to produce carbon units. An additional product of this pathway is alpha-ketoglutarate (a-KG) which can feed into the citric acid cycle. (*) Represent metabolites that show preferential accumulation in tumors by positron emission tomography scan.
Paper: Analysis of glucose-derived amino acids involved in one-carbon and cancer metabolism by stable-isotope labeling and gas chromatography mass spectrometry. Mark L. Sowers, et al. Anal Biochem. ;566:1-9. PMC6814379, F1
Pathway figure: Glucose metabolism, energy production, and its importance in DNA replication and epigenetic homeostasis
